Hexachlorobenzene
Sus scrofa, Comparative Toxicogenomics Database, MeSH D006581

Hexachlorobenzene results in decreased expression of protein:
- CYP17A1, CYP19A1, HSD17B1 (PMID 21296658)
- ADIPOR1, ADIPOR2 (PMID 28284726)

Hexachlorobenzene results in increased expression of protein:
- CYP11A1 (PMID 21296658)

Interactions in context:
- Hexachlorobenzene inhibits the reaction [ADIPOQ protein results in increased secretion of Estradiol] (PMID 28284726)
- Hexachlorobenzene results in decreased expression of and results in decreased secretion of ADIPOQ protein (PMID 28284726)

Effects on cell and tissue processes:
- Hexachlorobenzene results in decreased positive regulation of estradiol secretion, in Ovarian Follicle, Cells, Cultured (PMID 28284726)
- Hexachlorobenzene results in increased positive regulation of testosterone secretion, in Ovarian Follicle, Cells, Cultured (PMID 28284726)
